RHEA:68476: a (2R)-2-hydroperoxy fatty acid + H(+) = a fatty aldehyde + CO2 + H2O

Left side:
- a (2R)-2-hydroperoxy fatty acid [(2R)-2-hydroperoxy fatty acid anion]: CHEBI:147340; formula C2H2O4R, charge -1; SMILES *[C@@H](OO)C(=O)[O-]
- H(+) [hydron]: CHEBI:15378; formula H, charge 1; SMILES [H+]
Right side:
- a fatty aldehyde [fatty aldehyde]: CHEBI:35746; formula CHOR, charge 0; SMILES *C=O
- CO2 [carbon dioxide]: CHEBI:16526; formula CO2, charge 0; SMILES O=C=O
- H2O [water]: CHEBI:15377; formula H2O, charge 0; SMILES O
Reaction SMILES (left to right): *[C@@H](OO)C(=O)[O-].[H+]>>*C([H])=O.O=C=O.[H]O[H]
Status: approved, chemically balanced.
Comment: This reaction can occur spontaneously.
General form of 7 reaction(s):
- (R)-2-hydroperoxy-(9Z,12Z,15Z)-octadecatrienoate + H(+) = (8Z,11Z,14Z)-heptadecatrienal + CO2 + H2O (RHEA:17965)
- (2R)-2-hydroperoxyhexadecanoate + H(+) = pentadecanal + CO2 + H2O (RHEA:68480)
- (2R)-2-hydroperoxydodecanoate + H(+) = undecanal + CO2 + H2O (RHEA:68484)
- (2R)-2-hydroperoxytetradecanoate + H(+) = tridecanal + CO2 + H2O (RHEA:68488)
- (2R,9Z,12Z)-2-hydroperoxyoctadecadienoate + H(+) = (8Z,11Z)-heptadecadienal + CO2 + H2O (RHEA:68492)
- (2R)-2-hydroperoxyoctadecanoate + H(+) = heptadecanal + CO2 + H2O (RHEA:68496)
- (2R,9Z)-2-hydroperoxyoctadecenoate + H(+) = (8Z)-heptadecenal + CO2 + H2O (RHEA:68500)

Literature: PMID:14522973, PMID:10455113, PMID:10938370, PMID:11909851
